Organism: Mus musculus

Receptors in cell-cell communication lists:
- Ryk (Inactive tyrosine-protein kinase RYK): listed by NicheNet v1; predicted

Ligand: Fat3
Protein name: Protocadherin Fat 3